Gpr155 mouse PMID:20537985
Organism: Mus musculus
Type: Gene Ontology causal activity model
Gene products: Gpr155

Activities:
1. activity of Gpr155 [PMID 20537985]
   occurs in: brain [PMID 20537985]